# Penthiopyrad
KEGG compound C18482

Properties
- Formula: C16H20F3N3OS
- Exact mass: 359.1279
- Mol weight: 359.4097

Classification
- Pesticides > Pesticides > Fungicides > Amide fungicides

Cross-references
- CAS: 183675-82-3
- PubChem: 124489156
- ChEBI: 81777
